prephenate dehydrogenase (NADP+)
KEGG ortholog K00211
Symbol: TYR1
EC: 1.3.1.13

## Reactions catalysed
- Prephenate + NADP+ <=> 3-(4-Hydroxyphenyl)pyruvate + CO2 + NADPH + H+ (R01730)

## Pathways
- Phenylalanine, tyrosine and tryptophan biosynthesis (map00400)
- Metabolic pathways (map01100)
- Biosynthesis of secondary metabolites (map01110)
- Biosynthesis of amino acids (map01230)

## Modules
- Tyrosine biosynthesis, chorismate => HPP => tyrosine (M00025)

## Functional classification
- Enzymes > 1. Oxidoreductases > 1.3  Acting on the CH-CH group of donors > 1.3.1  With NAD+ or NADP+ as acceptor > 1.3.1.13  prephenate dehydrogenase (NADP+)

## Genes in model organisms
- Saccharomyces cerevisiae (budding yeast): TYR1
- Schizosaccharomyces pombe (fission yeast): tyr1

## Cross-references
- COG: COG0287
- GO: 0004665

## References
- Mannhaupt G et al. Characterization of the prephenate dehydrogenase-encoding gene, TYR1, from Saccharomyces cerevisiae. Gene 85:303-11 (1989) PMID:2697638
